UDP-glucose:beta-D-glucosyltransferase (acceptor-unspecific)
KEGG reaction R03526

Equation:
UDP-glucose + ROH <=> UDP + beta-D-Glucoside

Compounds:
  UDP (C00015, C9H14N2O12P2)
  UDP-glucose (C00029, C15H24N2O17P2)
  beta-D-Glucoside (C00963, C6H11O6R)
  ROH (C01335, HOR)

Pathways:
  Starch and sucrose metabolism (map00500)
  Metabolic pathways (map01100)

Enzymes:
  phenol beta-glucosyltransferase (EC 2.4.1.35)

Comment:
  general reaction
